Air Pollutants (part 11 of 72)
Homo sapiens, Comparative Toxicogenomics Database, MeSH D000393

- [Air Pollutants results in increased abundance of Benzo(a)pyrene] which results in increased expression of CDKN1A mRNA (PMID 36982514)
- [Air Pollutants results in increased abundance of Benzo(a)pyrene] which results in increased expression of CDKN1A protein (PMID 36982514)
- [Air Pollutants results in increased abundance of ceric oxide] which results in decreased expression of CDKN1A protein (PMID 36982514)
- [Air Pollutants results in increased abundance of ceric oxide] which results in increased expression of CDKN1A protein (PMID 36982514)
- [Air Pollutants results in increased abundance of Particulate Matter analog] which results in increased expression of CDKN1A mRNA (PMID 38156290)
- [Air Pollutants results in increased abundance of Particulate Matter] which results in decreased expression of CDKN1A mRNA (PMID 37586242)
- [Air Pollutants results in increased abundance of Particulate Matter] which results in increased expression of CDKN1A mRNA (PMID 38156290)
- pifithrin inhibits the reaction [[Air Pollutants results in increased abundance of Benzo(a)pyrene] which results in increased expression of CDKN1A mRNA] (PMID 36982514)
- pifithrin inhibits the reaction [[Air Pollutants results in increased abundance of Benzo(a)pyrene] which results in increased expression of CDKN1A protein] (PMID 36982514)
- [Air Pollutants results in increased abundance of [Benzo(a)pyrene co-treated with ceric oxide]] which results in decreased expression of CDKN1B protein (PMID 36982514)
- [Air Pollutants results in increased abundance of Particulate Matter] which results in decreased expression of CDKN1B mRNA (PMID 37586242)
- [Air Pollutants results in increased abundance of Particulate Matter analog] which results in decreased expression of CDKN1C mRNA (PMID 38156290)
- [Air Pollutants results in increased abundance of Particulate Matter] which results in decreased expression of CDKN1C mRNA (PMID 38156290)
- [Smoke results in increased abundance of Air Pollutants] which results in increased expression of CDKN1C mRNA (PMID 38245732)
- [Air Pollutants results in increased abundance of Ozone] which affects the expression of CDKN2AIP mRNA (PMID 35430440)
- [Air Pollutants results in increased abundance of Particulate Matter] which results in decreased expression of CDKN2AIP mRNA (PMID 37586242)
- [Air Pollutants results in increased abundance of Ozone] which affects the expression of CDKN2AIPNL mRNA (PMID 35430440)
- [Air Pollutants results in increased abundance of Particulate Matter analog] which results in decreased expression of CDKN2C mRNA (PMID 38156290)
- [Air Pollutants results in increased abundance of Particulate Matter] which results in decreased expression of CDKN2C mRNA (PMID 37586242, 38156290)
- [Air Pollutants results in increased abundance of Particulate Matter] which results in decreased expression of CDKN2D mRNA (PMID 38156290)
- [Air Pollutants results in increased abundance of Particulate Matter] which results in decreased expression of CDKN3 mRNA (PMID 37586242)
- [Air Pollutants results in increased abundance of Particulate Matter analog] which results in decreased expression of CDON mRNA (PMID 38156290)
- [Air Pollutants results in increased abundance of Particulate Matter] which results in decreased expression of CDON mRNA (PMID 38156290)
- [Air Pollutants results in increased abundance of Particulate Matter] which results in increased expression of CDR1 mRNA (PMID 37586242)
- [Air Pollutants results in increased abundance of Particulate Matter] which results in decreased expression of CDR2 mRNA (PMID 37586242)
- [Air Pollutants results in increased abundance of Particulate Matter] which results in increased expression of CDRT4 mRNA (PMID 38156290)
- [Air Pollutants results in increased abundance of Particulate Matter] which results in decreased expression of CDS1 mRNA (PMID 38156290)
- [Air Pollutants results in increased abundance of [Acrolein co-treated with methacrylaldehyde co-treated with alpha-pinene co-treated with Ozone]] which results in increased expression of CDS2 mRNA (PMID 32699268)
- [Smoke results in increased abundance of Air Pollutants] which results in increased expression of CDT1 mRNA (PMID 38245732)
- [Air Pollutants results in increased abundance of Ozone] which affects the expression of CDV3 mRNA (PMID 35430440)
- [Air Pollutants results in increased abundance of Particulate Matter] which results in increased expression of CDV3 mRNA (PMID 37586242)
- [Air Pollutants results in increased abundance of Particulate Matter] which results in increased expression of CEACAM1 mRNA (PMID 37586242)
- [Air Pollutants results in increased abundance of Particulate Matter] which results in increased expression of CEACAM19 mRNA (PMID 38156290)
- [Smoke results in increased abundance of Air Pollutants] which results in increased expression of CEACAM5 mRNA (PMID 38245732)
- [Air Pollutants results in increased abundance of Particulate Matter] which results in increased expression of CEBPA-DT mRNA (PMID 38156290)
- [Air Pollutants results in increased abundance of Ozone] which affects the expression of CEBPB mRNA (PMID 35430440)
- [Air Pollutants results in increased abundance of Particulate Matter] which results in increased expression of CEBPB-AS1 mRNA (PMID 38156290)
- [Air Pollutants results in increased abundance of Particulate Matter] which results in decreased expression of CEBPD mRNA (PMID 38156290, 38200189)
- [Air Pollutants results in increased abundance of Particulate Matter] which results in increased expression of CEBPD mRNA (PMID 37586242)
- [Air Pollutants results in increased abundance of Ozone] which affects the expression of CEBPE mRNA (PMID 35430440)
- [Air Pollutants results in increased abundance of Particulate Matter] which results in increased expression of CEBPE mRNA (PMID 37586242)
- [Air Pollutants results in increased abundance of Particulate Matter analog] which results in increased expression of CEBPG mRNA (PMID 38156290)
- [Air Pollutants results in increased abundance of Particulate Matter] which results in increased expression of CEBPG mRNA (PMID 38156290)
- [Air Pollutants results in increased abundance of Particulate Matter] which results in decreased expression of CEBPZ mRNA (PMID 37586242)
- [Air Pollutants results in increased abundance of Particulate Matter] which results in increased expression of CELA2B mRNA (PMID 37586242)
- [Air Pollutants results in increased abundance of [Acrolein co-treated with methacrylaldehyde co-treated with alpha-pinene co-treated with Ozone]] which results in decreased expression of CELF1 mRNA (PMID 32699268)
- [Air Pollutants results in increased abundance of Particulate Matter] which results in increased expression of CELSR1 mRNA (PMID 37586242, 38156290)
- [Air Pollutants results in increased abundance of Particulate Matter analog] which results in decreased expression of CELSR2 mRNA (PMID 38156290)
- [Air Pollutants results in increased abundance of Particulate Matter] which results in decreased expression of CELSR2 mRNA (PMID 38156290)
- [Air Pollutants results in increased abundance of [Acrolein co-treated with methacrylaldehyde co-treated with alpha-pinene co-treated with Ozone]] which results in increased expression of CEMIP2 mRNA (PMID 32699268)
- [Air Pollutants results in increased abundance of Particulate Matter analog] which results in decreased expression of CEMIP2 mRNA (PMID 38156290)
- [Air Pollutants results in increased abundance of Particulate Matter] which results in decreased expression of CEMIP2 mRNA (PMID 38156290)
- [Air Pollutants results in increased abundance of [Acrolein co-treated with methacrylaldehyde co-treated with alpha-pinene co-treated with Ozone]] which results in increased expression of CEMP1 mRNA (PMID 32699268)
- [Air Pollutants results in increased abundance of Particulate Matter] which results in increased expression of CEMP1 mRNA (PMID 37586242)
- [Air Pollutants results in increased abundance of Particulate Matter] which results in decreased expression of CEND1 mRNA (PMID 38156290)
- [Air Pollutants results in increased abundance of Particulate Matter] which results in decreased expression of CENPA mRNA (PMID 37586242, 38156290)
- [Air Pollutants results in increased abundance of Particulate Matter] which results in decreased expression of CENPBD1 mRNA (PMID 37586242)
- [Air Pollutants results in increased abundance of Particulate Matter] which results in decreased expression of CENPBD2P mRNA (PMID 37586242)
- [Air Pollutants results in increased abundance of Particulate Matter] which results in decreased expression of CENPC mRNA (PMID 37586242)
- [[Coal results in increased abundance of Smoke] which results in increased abundance of Air Pollutants] which results in decreased expression of CENPC1 mRNA (PMID 26468118)
- [Air Pollutants results in increased abundance of Particulate Matter] which results in decreased expression of CENPE mRNA (PMID 37586242, 38156290)
- [Air Pollutants results in increased abundance of [Acrolein co-treated with methacrylaldehyde co-treated with alpha-pinene co-treated with Ozone]] which results in increased oxidation of CENPF mRNA (PMID 32699268)
- [Air Pollutants results in increased abundance of Particulate Matter analog] which results in decreased expression of CENPF mRNA (PMID 38156290)
- [Air Pollutants results in increased abundance of Particulate Matter] which results in decreased expression of CENPF mRNA (PMID 37586242, 38156290)
- [Air Pollutants results in increased abundance of Ozone] which affects the expression of CENPH mRNA (PMID 35430440)
- [Air Pollutants results in increased abundance of Particulate Matter] which results in decreased expression of CENPI mRNA (PMID 38156290)
- [Air Pollutants results in increased abundance of Particulate Matter] which results in decreased expression of CENPK mRNA (PMID 37586242)
- [Air Pollutants results in increased abundance of Ozone] which affects the expression of CENPL mRNA (PMID 35430440)
- [Air Pollutants results in increased abundance of Particulate Matter] which results in decreased expression of CENPL mRNA (PMID 37586242)
- [Air Pollutants results in increased abundance of Particulate Matter] which results in decreased expression of CENPM mRNA (PMID 37586242)
- [Smoke results in increased abundance of Air Pollutants] which results in increased expression of CENPM mRNA (PMID 38245732)
- [Air Pollutants results in increased abundance of Particulate Matter] which results in decreased expression of CENPQ mRNA (PMID 37586242)
- [Smoke results in increased abundance of Air Pollutants] which results in increased expression of CENPS mRNA (PMID 38245732)
- [Smoke results in increased abundance of Air Pollutants] which results in increased expression of CENPS-CORT mRNA (PMID 38245732)
- [Air Pollutants results in increased abundance of [Acrolein co-treated with methacrylaldehyde co-treated with alpha-pinene co-treated with Ozone]] which results in increased oxidation of CENPT mRNA (PMID 32699268)
- [Air Pollutants results in increased abundance of Particulate Matter] which results in decreased expression of CENPU mRNA (PMID 37586242)
- [Air Pollutants results in increased abundance of [Acrolein co-treated with methacrylaldehyde co-treated with alpha-pinene co-treated with Ozone]] which results in increased oxidation of CENPV mRNA (PMID 32699268)
- [Air Pollutants results in increased abundance of Particulate Matter] which results in decreased expression of CENPW mRNA (PMID 37586242, 38156290)
- [Air Pollutants results in increased abundance of Particulate Matter] which results in decreased expression of CENPX mRNA (PMID 38156290)
- [Air Pollutants results in increased abundance of Particulate Matter] which results in increased expression of CEP104 mRNA (PMID 38156290)
- [Air Pollutants results in increased abundance of [Acrolein co-treated with methacrylaldehyde co-treated with alpha-pinene co-treated with Ozone]] which results in increased expression of CEP120 mRNA (PMID 32699268)
- [Smoke results in increased abundance of Air Pollutants] which results in increased expression of CEP126 mRNA (PMID 38245732)
- [Air Pollutants results in increased abundance of [Acrolein co-treated with methacrylaldehyde co-treated with alpha-pinene co-treated with Ozone]] which results in increased oxidation of CEP128 mRNA (PMID 32699268)
- [Air Pollutants results in increased abundance of [Acrolein co-treated with methacrylaldehyde co-treated with alpha-pinene co-treated with Ozone]] which results in increased oxidation of CEP152 mRNA (PMID 32699268)
- [Air Pollutants results in increased abundance of Particulate Matter] which results in increased expression of CEP164 mRNA (PMID 38156290)
- [Air Pollutants results in increased abundance of Particulate Matter] which results in decreased expression of CEP170 mRNA (PMID 37586242)
- [Air Pollutants results in increased abundance of Particulate Matter] which results in increased expression of CEP170B mRNA (PMID 38156290)
- [Smoke results in increased abundance of Air Pollutants] which results in increased expression of CEP19 mRNA (PMID 38245732)
- [[Coal results in increased abundance of Smoke] which results in increased abundance of Air Pollutants] which results in decreased expression of CEP20 mRNA (PMID 26468118)
- [Air Pollutants results in increased abundance of Particulate Matter] which results in decreased expression of CEP290 mRNA (PMID 37586242)
- [Air Pollutants results in increased abundance of Ozone] which affects the expression of CEP295NL mRNA (PMID 35430440)
- [Air Pollutants results in increased abundance of [Acrolein co-treated with methacrylaldehyde co-treated with alpha-pinene co-treated with Ozone]] which results in increased oxidation of CEP350 mRNA (PMID 32699268)
- [Smoke results in increased abundance of Air Pollutants] which results in increased expression of CEP41 mRNA (PMID 38245732)
- [Air Pollutants results in increased abundance of [Acrolein co-treated with methacrylaldehyde co-treated with alpha-pinene co-treated with Ozone]] which results in increased expression of CEP57 mRNA (PMID 32699268)
- [Air Pollutants results in increased abundance of Particulate Matter] which results in decreased expression of CEP63 mRNA (PMID 37586242)
- [Air Pollutants results in increased abundance of Ozone] which affects the expression of CEP76 mRNA (PMID 35430440)
- [Air Pollutants results in increased abundance of Particulate Matter] which results in decreased expression of CEP76 mRNA (PMID 37586242)
- [Air Pollutants results in increased abundance of [Acrolein co-treated with methacrylaldehyde co-treated with alpha-pinene co-treated with Ozone]] which results in decreased expression of and results in increased oxidation of CEP78 mRNA (PMID 32699268)
- [Air Pollutants results in increased abundance of Particulate Matter] which results in decreased expression of CEP78 mRNA (PMID 37586242)
- [Air Pollutants results in increased abundance of [Acrolein co-treated with methacrylaldehyde co-treated with alpha-pinene co-treated with Ozone]] which results in increased oxidation of CEP85 mRNA (PMID 32699268)
- [Smoke results in increased abundance of Air Pollutants] which results in increased expression of CEP95 mRNA (PMID 38245732)
- [Air Pollutants results in increased abundance of [Acrolein co-treated with methacrylaldehyde co-treated with alpha-pinene co-treated with Ozone]] which affects the expression of CEPT1 mRNA (PMID 32699268)
- [Air Pollutants results in increased abundance of Particulate Matter] which results in decreased expression of CERK mRNA (PMID 37586242)
- [Smoke results in increased abundance of Air Pollutants] which results in increased expression of CERKL mRNA (PMID 38245732)
- [Air Pollutants results in increased abundance of Particulate Matter] which results in increased expression of CERS1 mRNA (PMID 38156290)
- [Air Pollutants results in increased abundance of Particulate Matter analog] which results in decreased expression of CERS4 mRNA (PMID 38156290)
- [Air Pollutants results in increased abundance of Ozone] which affects the expression of CERS5 mRNA (PMID 35430440)
- [Air Pollutants results in increased abundance of [Acrolein co-treated with methacrylaldehyde co-treated with alpha-pinene co-treated with Ozone]] which results in increased oxidation of CES2 mRNA (PMID 32699268)
- [Smoke results in increased abundance of Air Pollutants] which results in increased expression of CETN2 mRNA (PMID 38245732)
- [Air Pollutants results in increased abundance of [Acrolein co-treated with methacrylaldehyde co-treated with alpha-pinene co-treated with Ozone]] which results in increased expression of CETN3 mRNA (PMID 32699268)
- [Air Pollutants results in increased abundance of Particulate Matter] which results in decreased expression of CETN3 mRNA (PMID 37586242)
- [Smoke results in increased abundance of Air Pollutants] which results in increased expression of CFAP100 mRNA (PMID 38245732)
- [Smoke results in increased abundance of Air Pollutants] which results in increased expression of CFAP107 mRNA (PMID 38245732)
- [Smoke results in increased abundance of Air Pollutants] which results in increased expression of CFAP119 mRNA (PMID 38245732)
- [Air Pollutants results in increased abundance of Particulate Matter] which results in increased expression of CFAP126 mRNA (PMID 37586242)
- [Smoke results in increased abundance of Air Pollutants] which results in increased expression of CFAP126 mRNA (PMID 38245732)
- [Smoke results in increased abundance of Air Pollutants] which results in increased expression of CFAP141 mRNA (PMID 38245732)
- [Smoke results in increased abundance of Air Pollutants] which results in increased expression of CFAP144 mRNA (PMID 38245732)
- [Smoke results in increased abundance of Air Pollutants] which results in increased expression of CFAP157 mRNA (PMID 38245732)
- [[Coal results in increased abundance of Smoke] which results in increased abundance of Air Pollutants] which results in increased expression of CFAP161 mRNA (PMID 26468118)
- [Smoke results in increased abundance of Air Pollutants] which results in increased expression of CFAP161 mRNA (PMID 38245732)
- [Air Pollutants results in increased abundance of Ozone] which affects the expression of CFAP184 mRNA (PMID 35430440)
- [Smoke results in increased abundance of Air Pollutants] which results in increased expression of CFAP184 mRNA (PMID 38245732)
- [Air Pollutants results in increased abundance of Particulate Matter] which results in decreased expression of CFAP20 mRNA (PMID 37586242)
- [Smoke results in increased abundance of Air Pollutants] which results in increased expression of CFAP20 mRNA (PMID 38245732)
- [Smoke results in increased abundance of Air Pollutants] which results in increased expression of CFAP206 mRNA (PMID 38245732)
- [Smoke results in increased abundance of Air Pollutants] which results in increased expression of CFAP20DC mRNA (PMID 38245732)
- [Smoke results in increased abundance of Air Pollutants] which results in increased expression of CFAP210 mRNA (PMID 38245732)
- [Smoke results in increased abundance of Air Pollutants] which results in increased expression of CFAP221 mRNA (PMID 38245732)
- [Smoke results in increased abundance of Air Pollutants] which results in increased expression of CFAP251 mRNA (PMID 38245732)
- [Air Pollutants results in increased abundance of Particulate Matter] which results in increased expression of CFAP263 mRNA (PMID 38156290)
- [Smoke results in increased abundance of Air Pollutants] which results in increased expression of CFAP263 mRNA (PMID 38245732)
- [Smoke results in increased abundance of Air Pollutants] which results in increased expression of CFAP276 mRNA (PMID 38245732)
- [Smoke results in increased abundance of Air Pollutants] which results in increased expression of CFAP298 mRNA (PMID 38245732)
- [Smoke results in increased abundance of Air Pollutants] which results in increased expression of CFAP299 mRNA (PMID 38245732)
- [Smoke results in increased abundance of Air Pollutants] which results in increased expression of CFAP300 mRNA (PMID 38245732)
- [Smoke results in increased abundance of Air Pollutants] which results in increased expression of CFAP36 mRNA (PMID 38245732)
- [Air Pollutants results in increased abundance of Particulate Matter] which results in decreased expression of CFAP410 mRNA (PMID 38156290)
- [Smoke results in increased abundance of Air Pollutants] which results in increased expression of CFAP43 mRNA (PMID 38245732)
- [Air Pollutants results in increased abundance of Particulate Matter] which results in decreased expression of CFAP45 mRNA (PMID 38156290)
- [[Coal results in increased abundance of Smoke] which results in increased abundance of Air Pollutants] which results in increased expression of CFAP45 mRNA (PMID 26468118)
- [Smoke results in increased abundance of Air Pollutants] which results in increased expression of CFAP45 mRNA (PMID 38245732)
- [Smoke results in increased abundance of Air Pollutants] which results in increased expression of CFAP46 mRNA (PMID 38245732)
- [Smoke results in increased abundance of Air Pollutants] which results in increased expression of CFAP47 mRNA (PMID 38245732)
- [Smoke results in increased abundance of Air Pollutants] which results in increased expression of CFAP52 mRNA (PMID 38245732)
- [Air Pollutants results in increased abundance of Particulate Matter] which results in increased expression of CFAP53 mRNA (PMID 38156290)
- [Smoke results in increased abundance of Air Pollutants] which results in increased expression of CFAP53 mRNA (PMID 38245732)
- [Smoke results in increased abundance of Air Pollutants] which results in increased expression of CFAP54 mRNA (PMID 38245732)
- [Air Pollutants results in increased abundance of Particulate Matter] which results in increased expression of CFAP58 mRNA (PMID 38156290)
- [Smoke results in increased abundance of Air Pollutants] which results in increased expression of CFAP65 mRNA (PMID 38245732)
- [Smoke results in increased abundance of Air Pollutants] which results in increased expression of CFAP73 mRNA (PMID 38245732)
- [Smoke results in increased abundance of Air Pollutants] which results in increased expression of CFAP77 mRNA (PMID 38245732)
- [Smoke results in increased abundance of Air Pollutants] which results in increased expression of CFAP90 mRNA (PMID 38245732)
- [Smoke results in increased abundance of Air Pollutants] which results in increased expression of CFAP91 mRNA (PMID 38245732)
- [Smoke results in increased abundance of Air Pollutants] which results in increased expression of CFAP92 mRNA (PMID 38245732)
- [Smoke results in increased abundance of Air Pollutants] which results in increased expression of CFAP95 mRNA (PMID 38245732)
- [Smoke results in increased abundance of Air Pollutants] which results in increased expression of CFAP96 mRNA (PMID 38245732)
- [Air Pollutants results in increased abundance of Particulate Matter] which results in increased expression of CFAP97 mRNA (PMID 38156290)
- [Smoke results in increased abundance of Air Pollutants] which results in increased expression of CFAP97D2 mRNA (PMID 38245732)
- [Air Pollutants results in increased abundance of Particulate Matter analog] which results in increased expression of CFB mRNA (PMID 38156290)
- [Air Pollutants results in increased abundance of Particulate Matter] which results in increased expression of CFB mRNA (PMID 37586242)
- [Air Pollutants results in increased abundance of Particulate Matter analog] which results in decreased expression of CFD mRNA (PMID 38156290)
- [Air Pollutants results in increased abundance of Particulate Matter] which results in decreased expression of CFD mRNA (PMID 38156290, 38200189)
- [Air Pollutants results in increased abundance of Particulate Matter analog] which results in decreased expression of CFH mRNA (PMID 38156290)
- [Air Pollutants results in increased abundance of Particulate Matter] which results in decreased expression of CFH mRNA (PMID 37586242, 38156290)
- [Smoke results in increased abundance of Air Pollutants] which results in decreased expression of CFH mRNA (PMID 38245732)
- [Air Pollutants results in increased abundance of Particulate Matter] which results in decreased expression of CFL1 mRNA (PMID 38200189)
- [Air Pollutants results in increased abundance of Ozone] which affects the expression of CFL2 mRNA (PMID 35430440)
- [Air Pollutants results in increased abundance of Particulate Matter] which results in decreased expression of CFL2 mRNA (PMID 37586242)
- [[Coal results in increased abundance of Smoke] which results in increased abundance of Air Pollutants] which results in decreased expression of CFL2 mRNA (PMID 26468118)
- [Air Pollutants results in increased abundance of Ozone] which affects the expression of CFLAR mRNA (PMID 35430440)
- [Air Pollutants results in increased abundance of Particulate Matter] which results in decreased expression of CFP mRNA (PMID 38200189)
- [[Coal results in increased abundance of Smoke] which results in increased abundance of Air Pollutants] which results in decreased expression of CFTR mRNA (PMID 26468118)
- [Air Pollutants results in increased abundance of Particulate Matter analog] which results in increased expression of CGAS mRNA (PMID 38156290)
- [Air Pollutants results in increased abundance of Particulate Matter] which results in increased expression of CGAS mRNA (PMID 38156290)
- [Air Pollutants results in increased abundance of Particulate Matter analog] which results in decreased expression of CGN mRNA (PMID 38156290)
- [Air Pollutants results in increased abundance of Particulate Matter] which results in decreased expression of CGN mRNA (PMID 38156290)
- [Air Pollutants results in increased abundance of Particulate Matter] which results in increased expression of CGN mRNA (PMID 37586242)
- [Air Pollutants results in increased abundance of Particulate Matter] which results in decreased expression of CGRRF1 mRNA (PMID 37586242)
- [Smoke results in increased abundance of Air Pollutants] which results in decreased expression of CH25H mRNA (PMID 38245732)
- [Air Pollutants results in increased abundance of Particulate Matter analog] which results in increased expression of CHAC1 mRNA (PMID 38156290)
- [Air Pollutants results in increased abundance of Particulate Matter] which results in increased expression of CHAC1 mRNA (PMID 38156290)
- [Air Pollutants results in increased abundance of Particulate Matter] which results in decreased expression of CHAC2 mRNA (PMID 37586242)
- [Air Pollutants results in increased abundance of Particulate Matter] which results in decreased expression of CHAD mRNA (PMID 38200189)
- [Air Pollutants results in increased abundance of Ozone] which affects the expression of CHAMP1 mRNA (PMID 35430440)
- [Air Pollutants results in increased abundance of Particulate Matter] which results in decreased expression of CHAMP1 mRNA (PMID 37586242)
- [Air Pollutants results in increased abundance of Particulate Matter] which results in decreased expression of CHCHD1 mRNA (PMID 37586242)
- [Air Pollutants results in increased abundance of Particulate Matter] which results in decreased expression of CHCHD2 mRNA (PMID 37586242)
- [Air Pollutants results in increased abundance of [Acrolein co-treated with methacrylaldehyde co-treated with alpha-pinene co-treated with Ozone]] which results in increased oxidation of CHCHD3 mRNA (PMID 32699268)
- [Air Pollutants results in increased abundance of Particulate Matter] which results in decreased expression of CHCHD4 mRNA (PMID 37586242)
- [Air Pollutants results in increased abundance of Ozone] which affects the expression of CHCHD5 mRNA (PMID 35430440)
- [Air Pollutants results in increased abundance of [Acrolein co-treated with methacrylaldehyde co-treated with alpha-pinene co-treated with Ozone]] which results in increased oxidation of CHCHD6 mRNA (PMID 32699268)
- [Air Pollutants results in increased abundance of [Acrolein co-treated with methacrylaldehyde co-treated with alpha-pinene co-treated with Ozone]] which results in increased oxidation of CHCHD7 mRNA (PMID 32699268)
- [Air Pollutants results in increased abundance of Particulate Matter] which results in decreased expression of CHCHD7 mRNA (PMID 37586242)
- [Air Pollutants results in increased abundance of Particulate Matter] which results in decreased expression of CHD1 mRNA (PMID 37586242)
- [Air Pollutants results in increased abundance of [Acrolein co-treated with methacrylaldehyde co-treated with alpha-pinene co-treated with Ozone]] which results in increased oxidation of CHD2 mRNA (PMID 32699268)
- [Air Pollutants results in increased abundance of Ozone] which affects the expression of CHD2 mRNA (PMID 35430440)
- [Air Pollutants results in increased abundance of [Acrolein co-treated with methacrylaldehyde co-treated with alpha-pinene co-treated with Ozone]] which results in decreased expression of and results in increased oxidation of CHD3 mRNA (PMID 32699268)
- [Air Pollutants results in increased abundance of Particulate Matter] which results in decreased expression of CHD3 mRNA (PMID 38156290)
- [Air Pollutants results in increased abundance of [Acrolein co-treated with methacrylaldehyde co-treated with alpha-pinene co-treated with Ozone]] which results in decreased expression of and results in increased oxidation of CHD4 mRNA (PMID 32699268)
- [Air Pollutants results in increased abundance of [Acrolein co-treated with methacrylaldehyde co-treated with alpha-pinene co-treated with Ozone]] which results in increased oxidation of CHD7 mRNA (PMID 32699268)
- [Air Pollutants results in increased abundance of [Acrolein co-treated with methacrylaldehyde co-treated with alpha-pinene co-treated with Ozone]] which affects the expression of and affects the oxidation of CHD8 mRNA (PMID 32699268)
